A biochemical reaction

[Equation]
Pyruvate + CoA + Oxygen <=> Hydrogen peroxide + Acetyl-CoA + CO2

[Compounds]
  Oxygen (C00007, O2)
  CoA (C00010, C21H36N7O16P3S)
  CO2 (C00011, CO2)
  Pyruvate (C00022, C3H4O3)
  Acetyl-CoA (C00024, C23H38N7O17P3S)
  Hydrogen peroxide (C00027, H2O2)

[Substrate-product pairs]
  CoA / Acetyl-CoA (RC00004)
  Pyruvate / Acetyl-CoA (RC02742)
  Oxygen / Hydrogen peroxide (RC02755)

[Pathways]
  Pyruvate metabolism (map00620)

Name of this reaction: pyruvate:oxygen 2-oxidoreductase (CoA-acetylating)
KEGG reaction R00211

[Enzymes]
  pyruvate oxidase (CoA-acetylating) (EC 1.2.3.6)

[Cross-references]
  RHEA: 21915
